Enzyme class EC 1.3.2.-: Oxidoreductases > Acting on the CH-CH group of donors > With a cytochrome as acceptor

Members:

- EC 1.3.2.1: Transferred entry: 1.3.8.1 (short-chain acyl-CoA dehydrogenase)
- EC 1.3.2.2: Transferred entry: 1.3.8.7 (medium-chain acyl-CoA dehydrogenase)
- EC 1.3.2.3: L-galactonolactone dehydrogenase. L-galactono-1,4-lactone + 4 Fe(III)-[cytochrome c] = L-dehydroascorbate + 4 Fe(II)-[cytochrome c] + 5 H(+)
- EC 1.3.2.4: fumarate reductase (cytochrome). 2 Fe(III)-[cytochrome c] + succinate = fumarate + 2 Fe(II)-[cytochrome c] + 2 H(+)
